Category: Cannabis use
Organism: Homo sapiens
Source: DisGeNet, disease

Members (6):
ADGRL4, CNR2, COMT, DRD4, GABRA2, SLC6A4